Type: protein
Organism: Homo sapiens

Curated causal relations that act on it:
- RACK1 (Small ribosomal subunit protein RACK1) destabilizes [this protein] by binding.
  Evidence (PMID 19785988; Homo sapiens, HEK-293 cell): In this study, we reported that RACK1, the receptor for activated C-kinase 1, associated with the cytoplasmic tail of CLEC-2. Moreover, overexpression of RACK1 decreased the stability of CLEC-2 through promoting its ubiquitin-proteasome degradation, without impairing surface expression and downstream signaling of CLEC-2. Taken together, these results suggest RACK1 as a novel modulator of CLEC-2 expression.Previous reports indicated that RACK1 mediated ubiquitin–proteasome degradation of HIF-1a and BimEL by recruiting Elongin-C/B ubiquitin ligase complex
- Elongin E3-Cul-5 (complex: ELOC, ELOB, CUL5, RNF7) destabilizes [this protein] by polyubiquitination.
  Evidence (PMID 19785988; Homo sapiens, HEK-293 cell): In this study, we reported that RACK1, the receptor for activated C-kinase 1, associated with the cytoplasmic tail of CLEC-2. Moreover, overexpression of RACK1 decreased the stability of CLEC-2 through promoting its ubiquitin-proteasome degradation, without impairing surface expression and downstream signaling of CLEC-2. Taken together, these results suggest RACK1 as a novel modulator of CLEC-2 expression.Previous reports indicated that RACK1 mediated ubiquitin–proteasome degradation of HIF-1a and BimEL by recruiting Elongin-C/B ubiquitin ligase complex

Regulated entity: CLEC1B
Identifier: Q9P126
Protein name: C-type lectin domain family 1 member B